Gonadotropins, Equine
Rattus norvegicus, Comparative Toxicogenomics Database, MeSH D006064

Gonadotropins, Equine results in increased expression of mRNA:
- Areg, Ereg (PMID 15291759)
- Fshr, Lhcgr (PMID 28648634)
- Pparg (PMID 15767042)
- Star (PMID 16254025)

Gonadotropins, Equine results in increased expression of protein:
- Pparg (PMID 15767042)
- Serbp1 (PMID 15814896)

Gonadotropins, Equine results in decreased expression of mRNA:
- Nr4a1 (PMID 11416027)

Interactions in context:
- [Tetrachlorodibenzodioxin co-treated with Gonadotropins, Equine] results in increased expression of AHR protein (PMID 20724799)
- [Gonadotropins, Equine co-treated with bisphenol A] results in increased expression of AR protein (PMID 28648634)
- [Tetrachlorodibenzodioxin co-treated with Gonadotropins, Equine] results in decreased expression of CCND2 mRNA (PMID 20724799)
- [Tetrachlorodibenzodioxin co-treated with Gonadotropins, Equine] results in decreased expression of CDK2 mRNA (PMID 20724799)
- Gonadotropins, Equine inhibits the reaction [Tetrachlorodibenzodioxin results in decreased expression of CYP11A1 mRNA] (PMID 19276399)
- [Gonadotropins, Equine co-treated with bisphenol A] results in increased expression of CYP17A1 mRNA (PMID 28648634)
- Gonadotropins, Equine inhibits the reaction [Tetrachlorodibenzodioxin results in decreased expression of CYP17A1 mRNA] (PMID 19276399)
- [Gonadotropins, Equine co-treated with bisphenol A] results in increased expression of CYP19A1 mRNA (PMID 28648634)
- Gonadotropins, Equine inhibits the reaction [Tetrachlorodibenzodioxin results in decreased expression of CYP19A1 mRNA] (PMID 19276399)
- [Gonadotropins, Equine co-treated with bisphenol A] results in increased expression of ESR2 protein (PMID 28648634)
- estradiol 17 beta-cypionate promotes the reaction [[Tetrachlorodibenzodioxin co-treated with Gonadotropins, Equine] results in increased expression of FSHB protein] (PMID 12606454)
- estradiol 17 beta-cypionate promotes the reaction [[Tetrachlorodibenzodioxin co-treated with Gonadotropins, Equine] results in increased secretion of FSHB protein] (PMID 12606454)
- Mifepristone promotes the reaction [[Tetrachlorodibenzodioxin co-treated with Gonadotropins, Equine] results in increased expression of FSHB protein] (PMID 12606454)
- Pentobarbital inhibits the reaction [[Tetrachlorodibenzodioxin co-treated with Gonadotropins, Equine] results in increased expression of FSHB protein] (PMID 12606454)
- [Tetrachlorodibenzodioxin co-treated with Gonadotropins, Equine] results in increased expression of FSHB protein (PMID 12606454)
- bisphenol A promotes the reaction [Gonadotropins, Equine results in increased expression of FSHR mRNA] (PMID 28648634)
- Gonadotropins, Equine inhibits the reaction [Tetrachlorodibenzodioxin results in decreased expression of HSD3B1 mRNA] (PMID 19276399)
- estradiol 17 beta-cypionate promotes the reaction [[Tetrachlorodibenzodioxin co-treated with Gonadotropins, Equine] results in increased expression of LHB protein] (PMID 12606454)
- estradiol 17 beta-cypionate promotes the reaction [[Tetrachlorodibenzodioxin co-treated with Gonadotropins, Equine] results in increased secretion of LHB protein] (PMID 12606454)
- Mifepristone promotes the reaction [[Tetrachlorodibenzodioxin co-treated with Gonadotropins, Equine] results in increased expression of LHB protein] (PMID 12606454)
- Pentobarbital inhibits the reaction [[Tetrachlorodibenzodioxin co-treated with Gonadotropins, Equine] results in increased expression of LHB protein] (PMID 12606454)
- [Tetrachlorodibenzodioxin co-treated with Gonadotropins, Equine] results in increased expression of LHB protein (PMID 12606454)
- bisphenol A promotes the reaction [Gonadotropins, Equine results in increased expression of LHCGR mRNA] (PMID 28648634)
- Chorionic Gonadotropin promotes the reaction [Gonadotropins, Equine results in increased expression of SERBP1 protein] (PMID 15814896)
- Gonadotropins, Equine inhibits the reaction [Tetrachlorodibenzodioxin results in decreased expression of STAR mRNA] (PMID 16254025, 19276399)

Effects on cell and tissue processes:
- [Gonadotropins, Equine co-treated with bisphenol A] results in increased positive regulation of antral ovarian follicle growth, in Ovary (PMID 28648634)
- [bisphenol A affects response to gonadotropin] which affects the susceptibility to Gonadotropins, Equine, in Ovary (PMID 28648634)
